MNXR192531: N5-[(S)-citryl]-D-ornithine:citrate ligase (AMP, staphyloferrin A-forming)

Reaction: staphyloferrin A (MNXM1105062) + diphosphate (MNXM11) + H(+) (MNXM1) + AMP (MNXM728294) = citrate (MNXM1107752) + N(5)-[(S)-citryl]-D-ornithine (MNXM1108591) + ATP (MNXM3)
Mass and charge balanced.
Compounds:
- staphyloferrin A (MNXM1105062; chebi:142973), C17H19N2O14, charge -5, SMILES O=C([O-])C[C@@](O)(CC(=O)NCCC[C@@H](NC(=O)C[C@@](O)(CC(=O)[O-])C(=O)[O-])C(=O)[O-])C(=O)[O-]
- diphosphate (MNXM11; chebi:33019), HO7P2, charge -3, SMILES [H]OP(=O)([O-])OP(=O)([O-])[O-]
- H(+) (MNXM1; mnx:PROTON), H, charge 1, SMILES [H+]
- AMP (MNXM728294; chebi:456215), C10H12N5O7P, charge -2, SMILES NC1=NC=NC2=C1N=CN2[C@@H]1O[C@H](COP(=O)([O-])[O-])[C@@H](O)[C@H]1O
- citrate (MNXM1107752; chebi:16947), C6H5O7, charge -3, SMILES O=C([O-])CC(O)(CC(=O)[O-])C(=O)[O-]
- N(5)-[(S)-citryl]-D-ornithine (MNXM1108591; chebi:142972), C11H16N2O8, charge -2, SMILES [NH3+][C@H](CCCNC(=O)C[C@](O)(CC(=O)[O-])C(=O)[O-])C(=O)[O-]
- ATP (MNXM3; chebi:30616), C10H12N5O13P3, charge -4, SMILES NC1=NC=NC2=C1N=CN2[C@@H]1O[C@H](COP(=O)([O-])OP(=O)([O-])OP(=O)([O-])[O-])[C@@H](O)[C@H]1O
EC numbers: 6.3.2.57 (staphyloferrin A synthase); 6.3.2.af

The same reaction in each source database:
- KEGG R12354 (N5-[(S)-citryl]-D-ornithine:citrate ligase (AMP, staphyloferrin A-forming)): N5-Citryl-D-ornithine + Citrate + ATP <=> Staphyloferrin A + AMP + Diphosphate
- MetaCyc RXN-19521: N5-[(S)-citryl]-D-ornithine + citrate + ATP => staphyloferrin A + AMP + diphosphate + H+
- Rhea 59140: N(5)-[(S)-citryl]-D-ornithine + citrate + ATP = staphyloferrin A + AMP + diphosphate + H(+)
- ModelSEED rxn48321: ATP + Citrate + 3-[(2-aminopentan-5-oylcarbamoyl)methyl]-3-hydroxybutanoate = PPi + AMP + 2 H+ + staphyloferrin A
